Reaction: D-glucopyranose 6-phosphate(2-) (CHEBI:61548) => 1D-myo-inositol 3-phosphate(2-) (CHEBI:58401)

Catalytic residues:
- Lys412 (Lys412 in PDB 1rm0 chain A, CATH 3.30.360.10): activator, electrostatic stabiliser, hydrogen bond acceptor, hydrogen bond donor, proton acceptor, proton donor
- Lys489 (Lys489 in PDB 1rm0 chain A, CATH 3.40.50.720): electrostatic stabiliser, hydrogen bond donor, proton acceptor, proton donor
- Lys369 (Lys369 in PDB 1rm0 chain A, CATH 3.30.360.10): activator, electrostatic stabiliser, hydrogen bond acceptor, hydrogen bond donor, proton acceptor, proton donor
- Asp320 (Asp320 in PDB 1rm0 chain A, CATH 3.40.50.720): electrostatic stabiliser, hydrogen bond acceptor

Mechanism proposal 1 (rating 3 of 3): The substrate is oxidised at the C5' by NAD+, with direct hydride transfer from C5 to C4 of the nicotinamide ring in concert with proton loss from the C5' hydroxyl group of D-glucose-6-phosphate. This proton is transferred to the Lys369 side chain. The pro-R hydrogen of C6 is eliminated. Evidence from crystallographic data suggests the phosphate-mono ester acts as the base in the enolisation step. The developing negative charge on the enolate oxygen is stabilised by two lysine residues, Lys369 and Lys489. In this aldol condensation step either the monophosphate or lys412 acts as a general acid to O1 in the cyclisation step. The last mechanistic step is reduction by NADPH. The hydride that was transferred in the first step is returned to the C5 position of the intermediate myo-2-inose 1-phosphate. The active site is regenerated on protonation.
Step 1. The substrate is oxidised at the C5' by NAD+, with direct hydride transfer from C5 to C4 of the nicotinamide ring in concert with proton loss from the C5' hydroxyl group of D-glucose-6-phosphate. This proton is transferred to the Lys369 side chain.
Step 2. The pro-R hydrogen of C6 is eliminated. Evidence from crystallographic data suggests the phosphate-mono ester acts as the base in the enolisation step. The developing negative charge on the enolate oxygen is stabilised by two lysine residues, Lys369 and Lys489.
Step 3. In this aldol condensation step either the monophosphate or Lys412 acts as a general acid to O1 in the cyclisation step. The side chain of Lys373 is thought to aid in stabilising the O1 negative charge [PMID:14684747].
Step 4. The last mechanistic step is reduction by NADPH. The hydride that was transferred in the first step is returned to the C5 position of the intermediate myo-2-inose 1-phosphate.
Step 5. The active site is regenerated on protonation.
Chemical components: intramolecular nucleophilic addition, native state of cofactor regenerated, inferred reaction step, overall product formed, native state of enzyme regenerated, hydride transfer, assisted keto-enol tautomerisation, cofactor used, overall reactant used, intermediate formation, proton transfer
References: (PMID:19188364); (PMID:14684747); (PMID:11779862)

The enzyme is inositol-3-phosphate synthase (EC 5.5.1.4), M-CSA entry 331. Reference protein: INO1 (P11986) of Saccharomyces cerevisiae (strain ATCC 204508 / S288c) (Baker's yeast).
Inositol-3-phosphate synthase catalyses the conversion of D-glucose 6-phosphate to 1L-myo-inositol-1-phosphate, the first committed step in the production of all inositol-containing compounds, including phospholipids, either directly or by salvage. It requires NAD+, which dehydrogenates the -CHOH- group to -CO- at C-5 of the glucose 6-phosphate, making C-6 into an active methylene, able to condense with the -CHO at C-1. Finally, the enzyme-bound NADH reconverts C-5 into the -CHOH- form.
